Automatic matches of the figure's words to Mus musculus gene names (unchecked): Vhl, Ie, oh, Mtor, Cd4

Caption: Site of actions of targeted therapy used in the treatment of metastatic renal cell carcinoma.Notes: The tumor cell possesses inactive Von Hippel–Lindau (VHL), permitting the production of heterodimerized hypoxia-inducible factor (HIF) under normoxic conditions. Mammalian target of rapamycin (mTOR) activation further facilitates HIF production. HIF and S6 contribute to gene activation, leading to production of vascular endothelial growth factor (VEGF) and platelet-derived growth factor (PDGF), both of which act upon the endothelial cell to promote angiogenesis. Bevacizumab targets only VEGF, whereas sunitinib and sorafenib target VEGF receptors as well as PDGF and c-kit. Temsirolimus and everolimus inhibit the mTOR signaling pathway. Dendritic cells (DCs) are crucial in antitumor immunity, and mature DCs interact with both innate immune cells and antigen-specific T cells to elicit an immune response against tumor antigens. Tumor-derived factors such as VEGF, interleukin (IL)-6, and IL-8 may inhibit DC maturation, therefore escaping immune surveillance. Nontargeted therapies such as interferon (IFN)-α (by promoting maturation of DCs) and DC-based vaccination (by presenting tumor antigens to induce an antigen-specific cytotoxic T-cell response) are other effective treatment options for metastatic renal cell carcinoma.Abbreviations: MHC, major histocompatibility complex; PI3-K, phosphatidylinositide 3-kinase; MIP, macrophage inflammatory protein; X, site of action; VEGF, vascular endothelial growth factor; FKBP, FK-binding protein; IGF, insulin-like growth factor, PDGFR, platelet-derived growth factor receptor.
Paper: Metastatic renal cell carcinoma: update on epidemiology, genetics, and therapeutic modalities. Angela Graves, et al. Immunotargets Ther. 2013;2:73-90. PMC4928369, F3
Pathway figure: Metastatic renal cell carcinoma: update on epidemiology, genetics, and therapeutic modalities.
